# vorapaxar
Type: chemical
Organism: Homo sapiens
Identifier: CHEBI:82702

Targets:
- vorapaxar (chemical) down-regulates the activity of F2R by chemical inhibition. PMID 18447380